RAB27A: innate immunity interactions
Curated in InnateDB. Organism: Homo sapiens.

RAB27A interacts with CFTR (physical association). coimmunoprecipitation, epithelial cell, colonic adenocarcinoma cell line, PMID 16762324
RAB27A interacts with SYTL1 (physical association). anti tag coimmunoprecipitation, epithelial cell, prostate cancer cell line, PMID 15998322; pull down, PMID 15998322; affinity chromatography technology, PMID 11980908; affinity chromatography technology, PMID 11773082; affinity chromatography technology, PMID 12590134